Regulated entity: 17alpha-hydroxyprogesterone
Type: small molecule
Organism: Homo sapiens
Identifier: CHEBI:17252

Curated causal relations that act on it:
- CYP17A1 (Steroid 17-alpha-hydroxylase/17,20 lyase) up-regulates the quantity of 17alpha-hydroxyprogesterone (small molecule) by chemical modification.
  Evidence (PMID 17192295; Homo sapiens, testis, zona glomerulosa, zona fasciculata): THE MICROSOMAL ENZYME P450c17 catalyzes two reactions: the 17α-hydroxylation of progesterone and pregnenolone and the subsequent cleavage of the C17–20 carbon bond to produce dehydroepiandrosterone (DHEA) and androstenedione. Whereas only 17α-hydroxylase activity is necessary for the production of corticosteroids, both activities of P450c17 are required to synthesize sex hormones.
- CYP21A2 (Steroid 21-hydroxylase) up-regulates the quantity of 17alpha-hydroxyprogesterone (small molecule) by chemical modification.
  Evidence (PMID 25855791; Homo sapiens, zona fasciculata): Cytochrome P450 (P450)4 21A2 is the major steroid 21-hydroxylase, which catalyzes the 21-hydroxylation of progesterone and 17alpha-hydroxyprogesterone (17alpha-OH-progesterone) to form 11-deoxycorticosterone and 11-deoxycortisol, respectively
- HSD3B1 (3 beta-hydroxysteroid dehydrogenase/Delta 5-->4-isomerase type 1) up-regulates the quantity of 17alpha-hydroxyprogesterone (small molecule) by chemical modification.
  Evidence (PMID 2139411; Homo sapiens, zona fasciculata): The isolation, cloning, and expression of a cDNA insert complementary to mRNA encoding human 3 beta-hydroxysteroid dehydrogenase/delta 5----4isomerase is reported.  The expressed protein was similar in size to human placental microsomal 3 beta-hydroxysteroid dehydrogenase/delta 5----4isomerase, as detected by immunoblot analysis, and catalyzed the conversion of 17 alpha-hydroxypregnenolone to 17 alpha-hydroxyprogesterone, pregnenolone to progesterone, and dehydroepiandrosterone to androstenedione.
- 17alpha-hydroxypregnenolone (small molecule) up-regulates the quantity of 17alpha-hydroxyprogesterone (small molecule) as its precursor.
  Evidence (PMID 2139411; Homo sapiens, zona fasciculata): The isolation, cloning, and expression of a cDNA insert complementary to mRNA encoding human 3 beta-hydroxysteroid dehydrogenase/delta 5----4isomerase is reported.  The expressed protein was similar in size to human placental microsomal 3 beta-hydroxysteroid dehydrogenase/delta 5----4isomerase, as detected by immunoblot analysis, and catalyzed the conversion of 17 alpha-hydroxypregnenolone to 17 alpha-hydroxyprogesterone, pregnenolone to progesterone, and dehydroepiandrosterone to androstenedione.
- progesterone (small molecule) up-regulates the quantity of 17alpha-hydroxyprogesterone (small molecule) as its precursor.
  Evidence (PMID 17192295; Homo sapiens, testis, zona glomerulosa, zona fasciculata): THE MICROSOMAL ENZYME P450c17 catalyzes two reactions: the 17α-hydroxylation of progesterone and pregnenolone and the subsequent cleavage of the C17–20 carbon bond to produce dehydroepiandrosterone (DHEA) and androstenedione. Whereas only 17α-hydroxylase activity is necessary for the production of corticosteroids, both activities of P450c17 are required to synthesize sex hormones.
- CYP17A1 (Steroid 17-alpha-hydroxylase/17,20 lyase) down-regulates the quantity of 17alpha-hydroxyprogesterone (small molecule) by chemical modification.
  Evidence (PMID 17192295; Homo sapiens, testis, zona fasciculata, zona reticulata): THE MICROSOMAL ENZYME P450c17 catalyzes two reactions: the 17α-hydroxylation of progesterone and pregnenolone and the subsequent cleavage of the C17–20 carbon bond to produce dehydroepiandrosterone (DHEA) and androstenedione. Whereas only 17α-hydroxylase activity is necessary for the production of corticosteroids, both activities of P450c17 are required to synthesize sex hormones.